Relations of Homo sapiens RPS15 in Comparative Toxicogenomics Database, through Pathway Commons
Pathway Commons computed the links between genes from records about chemicals. Many just mean that two genes share a chemical or a treatment in the cited papers.

RPS15 has its expression controlled by FGF2 [PMID 37664457]; NOG [PMID 27188386].
RPS15 has its state changed by AQP7 [PMID 11972053, 32406909]; AQP9 [PMID 11972053, 19341753, 32406909]; AS3MT [PMID 28537708, 32406909]; CTSL [PMID 23968587, 32406909]; GSTO1 [PMID 16930657, 32406909]; PNP [PMID 12928150, 19248796, 32406909]; SLCO1B1 [PMID 16479312, 32406909].
RPS15 is affected by (+)-catechin [PMID 24763279]; 2,4,6-tribromophenol [PMID 31675489]; 2,4-dibromophenyl 2,4,6-tribromophenyl ether [PMID 31675489]; 3,3',5,5'-tetrabromobisphenol A [PMID 31675489]; 4,4'-sulfonyldiphenol [PMID 34186270]; Bisphenol B [PMID 34186270]; CD437 [PMID 12958071]; Copper [PMID 24690739]; N(alpha)-methyl-L-tryptophan [PMID 31054353]; arsenite(3-) [PMID 32406909]; benzo[a]pyrene [PMID 27901495]; bis(2-ethylhexyl) phthalate [PMID 28412506]; bisphenol A [PMID 21786754, 30903817, 31675489, 37567409]; chloropicrin [PMID 26352163]; decabromodiphenyl ether [PMID 31675489]; disodium selenite [PMID 18175754]; disulfiram [PMID 24690739]; dorsomorphin [PMID 27188386]; ivermectin [PMID 32959892]; methylmercury chloride [PMID 28001369]; ochratoxin A [PMID 22124623]; ribonucleotide; sodium arsenite [PMID 30528433]; tamoxifen [PMID 15590111]; theophylline [PMID 18951874].
RPS15 is affected by valproic acid [PMID 23179753, 26272509, 27188386, 28001369, 29154799].
RPS15 is in a complex with G3BP1.